fatty acid biosynthesis initiation II

3 reactions in ModelSEED biochemistry, ordered through shared intermediates.

1. acetyl-CoA:[acyl-carrier-protein] S-acetyltransferase (rxn05349): Acetyl-CoA + ACP <=> CoA + Acetyl-ACP. EC 2.3.1.179, 2.3.1.180, 2.3.1.38, 2.3.1.85, 2.3.1.86
2. Acyl-[acyl-carrier-protein]:malonyl-[acyl-carrier-protein] C-acyltransferase (decarboxylating) (rxn05347): Malonyl-acyl-carrierprotein- + Acetyl-ACP <=> CO2 + Acetoacetyl-ACP + ACP. EC 2.3.1.179, 2.3.1.180, 2.3.1.41, 2.3.1.85, 2.3.1.86
3. unnamed reaction (rxn40718): Acetyl-CoA + ACP <=> CoA. EC 2.3.1.38

Classes: Fatty Acid Biosynthesis; Fatty Acid and Lipid Biosynthesis

Contained in: superpathway of fatty acid biosynthesis initiation (E. coli); superpathway of fatty acid biosynthesis I (E. coli)